Candidate Homo sapiens genes, from OCR of the figure and alias matching: FADD, LIMK2, MYLK

Caption: Apoptotic membrane blebbing through DR5/Casp-3/ROCK1 signaling pathway. Genes associated with response to treatment with nab-PAC and TIG are highlighted in orange.
Paper: TBCRC 019: An open label, randomized, phase II trial of nanoparticle albumin-bound paclitaxel (nab-PAC or Abraxane®) with or without the anti-death receptor 5 (DR5) monoclonal antibody tigatuzumab in patients with metastatic triple negative breast cancer. Andres Forero-Torres, et al. Clin Cancer Res. 2015 Jun 15;21(12):2722-2729. PMC6186432, F2
Pathway figure: Apoptotic membrane blebbing through DR5/Casp-3/ROCK1 signaling pathway
